Organism: Roseiflexus sp. (strain RS-1)

Member: Pyridoxal 5'-phosphate synthase subunit PdxS, gene pdxS (RoseRS_3236), UniProt A5UY94, EC 4.3.3.6
  aldehydo-D-ribose 5-phosphate + D-glyceraldehyde 3-phosphate + L-glutamine = pyridoxal 5'-phosphate + L-glutamate + phosphate + 3 H2O + H(+) [RHEA:31507]
  Function: Catalyzes the formation of pyridoxal 5'-phosphate from ribose 5-phosphate (RBP), glyceraldehyde 3-phosphate (G3P) and ammonia. The ammonia is provided by the PdxT subunit. Can also use ribulose 5-phosphate and dihydroxyacetone phosphate as substrates, resulting from enzyme-catalyzed isomerization of RBP and G3P, respectively.
  Evidence for the pathway: by sequence model
Member: Pyridoxal 5'-phosphate synthase subunit PdxT, gene pdxT (RoseRS_3235), UniProt A5UY93, EC 4.3.3.6, 3.5.1.2
  aldehydo-D-ribose 5-phosphate + D-glyceraldehyde 3-phosphate + L-glutamine = pyridoxal 5'-phosphate + L-glutamate + phosphate + 3 H2O + H(+) [RHEA:31507]
  L-glutamine + H2O = L-glutamate + NH4(+) [RHEA:15889]
  Evidence for the pathway: by sequence model

Pathway: pyridoxal 5'-phosphate biosynthesis (cofactor biosynthesis) in Roseiflexus sp. (strain RS-1).
